Reaction: 5-Methyltetrahydrofolate + holo-SHMT-Glycine <-> Enzyme-Glycine-5-Methyltetrahydrofolate complex (SABIO-RK)

Escherichia coli: glycine hydroxymethyltransferase (EC 2.1.2.1), glyA (P0A825). Source: Serine hydroxymethyltransferase from Escherichia coli: purification and properties (PMID 3891721).
  - holo-SHMT-Glycine + 5-Methyltetrahydrofolate => Enzyme-Glycine-5-Methyltetrahydrofolate complex; Kd(5-Methyltetrahydrofolate) 2e-05 M